Reaction catalysed:
- D-xylonate = 2-dehydro-3-deoxy-D-arabinonate + H2O
Rhea reactions: D-xylonate = 2-dehydro-3-deoxy-D-arabinonate + H2O (RHEA:19157)
Cofactors recorded on its proteins: [2Fe-2S] cluster (1), Mg(2+) (1)
Pathways recorded on its proteins:
- Carbohydrate metabolism; D-xylose degradation (1)

Swiss-Prot proteins (4 in 3 organisms):
- Caulobacter vibrioides (strain ATCC 19089 / CIP 103742 / CB 15) (Caulobacter crescentus): xylD (Q9A9Z2)
- Escherichia coli (strain K12): yagF (P77596), yjhG (P39358)
- Haloferax volcanii (strain ATCC 29605 / DSM 3757 / JCM 8879 / NBRC 14742 / NCIMB 2012 / VKM B-1768 / DS2) (Halobacterium volcanii): xacD (D4GP40)

This is EC 4.2.1.82, xylonate dehydratase.
Other names: D-xylo-aldonate dehydratase
Class: Lyases (EC 4.-.-.-) > Carbon-oxygen lyases (EC 4.2.-.-) > Hydro-lyases (EC 4.2.1.-)
